A KEGG organism pathway
Organism: Homo sapiens (human) (Eukaryotes > Animals > Mammals > Primates)

Interactions and regulation
  Key: -> activation, -| inhibition, => induced expression, =| repressed expression, --- binding, -+- dissociation, ..> indirect effect, -/- lost interaction, ... state change.
  BGC 945 -| TYMS
  Plevitrexed (INN) -| TYMS
  Talotrexin ammonium (USAN) -| DHFR/DHFR2
  Trimetrexate (USAN/INN) -| DHFR/DHFR2
  CHUK/IKBKB/IKBKG -> NFKB1/RELA (indirect effect)
  NFKB1/RELA => TNF; IL1B; IL6

Genes
  ABCC5 (10057): ATP binding cassette subfamily C member 5 [K05668]
  ABCC4 (10257): ATP binding cassette subfamily C member 4 (PEL blood group) [K05673]
  SLC46A1 (113235): solute carrier family 46 member 1 [K14613]
  CHUK (1147): component of inhibitor of nuclear factor kappa B kinase complex [K04467; EC 2.7.11.10]
  ABCC2 (1244): ATP binding cassette subfamily C member 2 [K05666]
  DHFR (1719): dihydrofolate reductase [K00287; EC 1.5.1.3]
  DHFR2 (200895): dihydrofolate reductase 2 [K00287; EC 1.5.1.3]
  FOLR1 (2348): folate receptor alpha [K13649]
  FOLR2 (2350): folate receptor beta [K13649]
  FOLR3 (2352): folate receptor gamma [K13649]
  FPGS (2356): folylpolyglutamate synthase [K01930; EC 6.3.2.17]
  GART (2618): phosphoribosylglycinamide formyltransferase, phosphoribosylglycinamide synthetase, phosphoribosylaminoimidazole synthetase [K11787; EC 6.3.4.13, 2.1.2.2, 6.3.3.1]
  IKBKB (3551): inhibitor of nuclear factor kappa B kinase subunit beta [K07209; EC 2.7.11.10]
  IL1B (3553): interleukin 1 beta [K04519]
  IL6 (3569): interleukin 6 [K05405]
  ABCC1 (4363): ATP binding cassette subfamily C member 1 (ABCC1 blood group) [K05665; EC 7.6.2.3]
  MTHFR (4524): methylenetetrahydrofolate reductase [K25004; EC 1.5.1.53]
  MTR (4548): 5-methyltetrahydrofolate-homocysteine methyltransferase [K00548; EC 2.1.1.13]
  ATIC (471): 5-aminoimidazole-4-carboxamide ribonucleotide formyltransferase/IMP cyclohydrolase [K00602; EC 2.1.2.3, 3.5.4.10]
  NFKB1 (4790): nuclear factor kappa B subunit 1 [K02580]
  RELA (5970): RELA proto-oncogene, NF-kB subunit [K04735]
  SHMT1 (6470): serine hydroxymethyltransferase 1 [K00600; EC 2.1.2.1]
  SHMT2 (6472): serine hydroxymethyltransferase 2 [K00600; EC 2.1.2.1]
  SLC19A1 (6573): solute carrier family 19 member 1 [K14609]
  TNF (7124): tumor necrosis factor [K03156]
  TYMS (7298): thymidylate synthetase [K00560; EC 2.1.1.45]
  IKBKG (8517): inhibitor of nuclear factor kappa B kinase regulatory subunit gamma [K07210]
  ABCC3 (8714): ATP binding cassette subfamily C member 3 [K05667]
  GGH (8836): gamma-glutamyl hydrolase [K01307; EC 3.4.19.9]
  ABCG2 (9429): ATP binding cassette subfamily G member 2 (JR blood group) [K05681]

This pathway is Antifolate resistance - Homo sapiens (human).
KEGG pathway hsa01523
Class: Human Diseases > Drug resistance: antineoplastic

Since the 1940s, antifolates have played a pivotal role in drug treatment of malignant, microbial, parasitic and chronic inflammatory diseases. The molecular basis of the anti-proliferative activity of antifolates relies on inhibition of key enzymes in folate metabolism, which results in disruption of purine and thymidylate biosynthesis, inhibition of DNA replication and cell death. The anti-inflammatory properties of antifolate have been most strongly related to its ability to block the release of pro-inflammatory cytokines such as tumour necrosis factor (TNF)-alpha or interleukin (IL)-1beta. Cells may develop resistance to an antifolate drug by virtue of impaired drug transport into cells, augmented drug export, impaired activation of antifolates through polyglutamylation, augmented hydrolysis of antifolate polyglutamates, increased expression and mutation of target enzymes, and the augmentation of cellular tetrahydrofolate-cofactor pools in cells.
